Detyrosinated alpha-tubulin (cpd12683) in ModelSEED biochemistry

formula C12H15N3O8R2, charge -2, mass 0.0; SMILES *[NH2+][C@@H](*)C(=O)N[C@@H](CCC(=O)[O-])C(=O)N[C@@H](CCC(=O)[O-])C(=O)[O-]

KEGG C05234; MetaCyc Detyrosinated-alpha-tubulins

Consumed in:
- ATP + L-Tyrosine + Detyrosinated alpha-tubulin <=> ADP + Phosphate + H+ + alpha-Tubulin (rxn06775, EC 6.3.2.25)
- ATP + L-Tyrosine + Detyrosinated alpha-tubulin <=> ADP + Phosphate + H+ + tyrosinated alpha-tubulin (rxn57736)